Organism: Bacillus cereus ATCC 14579
Source: RegPrecise 3
Regulator type: Transcription factor
Regulation mode: activator
Size: 1 genes in 1 operons
Method: comparative genomics reconstruction; positions are relative to the first gene's start codon

Regulated operons:
Operon BC1615
  Site: GACCTTCAAGTTACTTGAAGGTT at -66 (score 6.3)
  BC1615: Na+ driven multidrug efflux pump

Regulon: YdfL regulon
Biological process: Multidrug resistance
Regulator family: MerR
Regulator locus tag: BC1614
Regulog: YdfL - Bacillales
